UCN2: pathway-derived functional interactions
Reactome functional interaction network. Organism: Homo sapiens.

UCN2 is functionally linked, without direction, to [same complex, shared input] CRHR2.